A compound

## Properties
* Formula: C5H11NO3S(CH2)n

## Reactions
* L-Polyhomomethionine + [Reduced NADPH---hemoprotein reductase] + Oxygen <=> this compound + [Oxidized NADPH---hemoprotein reductase] + H2O (R11647, EC 1.14.14.42)
* this compound + [Reduced NADPH---hemoprotein reductase] + Oxygen <=> L-N,N-Dihydroxypolyhomomethionine + [Oxidized NADPH---hemoprotein reductase] + H2O (R11648, EC 1.14.14.42)

This compound is L-N-Hydroxypolyhomomethionine.
KEGG compound C21536

## Comment
* Generic compound in reaction hierarchy

## Cross-references
* PubChem: 336445174
